TMEM30;Unknown_function
Organism: Homo sapiens
Source: Surfaceome, subclasses

Members (2):
TMEM30A, TMEM30CP